PLEKHO1 (Homo sapiens): relations recorded in Comparative Toxicogenomics Database
Pathway Commons computed the links between genes from records about chemicals. Many just mean that two genes share a chemical or a treatment in the cited papers.

PLEKHO1 has its expression controlled by TGFB1 [PMID 30165855].
PLEKHO1 is affected by 17beta-estradiol [PMID 20660070, 30165855]; 4,4'-sulfonyldiphenol [PMID 31601247]; Arsenic Trioxide [PMID 15761015]; CGP 52608 [PMID 28238834]; FR900359 [PMID 37730182]; N(alpha)-methyl-L-tryptophan [PMID 31054353]; Selenium [PMID 19244175]; Vitamin E [PMID 19244175]; aflatoxin B1 [PMID 22100608, 30157460]; atrazine [PMID 22378314]; benzo[a]pyrene [PMID 20106945, 22316170, 26238291, 27901495, 32234424]; bisphenol A [PMID 25047013, 25181051, 30816183, 31601247, 32145629, 32156529 and 2 more]; cisplatin [PMID 22023808, 27392435]; copper(II) sulfate [PMID 19549813]; cyclosporin A [PMID 20106945, 25562108]; diuron [PMID 35967413]; doxorubicin [PMID 29803840]; fulvestrant [PMID 31601247]; hydrogen peroxide [PMID 23410634]; menadione [PMID 23410634]; methyl methanesulfonate [PMID 23649840]; nickel atom [PMID 24768652, 25583101]; ozone [PMID 35430440]; phenobarbital [PMID 19159669]; potassium chromate [PMID 22714537].
PLEKHO1 is affected by progesterone [PMID 20660070]; quercetin [PMID 21632981]; sunitinib [PMID 31533062]; temozolomide [PMID 31758290]; tert-butyl hydroperoxide [PMID 23410634]; valproic acid [PMID 28001369].
PLEKHO1 is in a complex with RORA.